Amino acid biosynthesis

Organism: Oryza sativa
Source: Plant Reactome R-OSA-5655122; GO: amino acid biosynthetic process (GO:0008652)

Part of: Amino acid metabolism
Contains the pathways:
- Alanine biosynthesis II
- Alanine biosynthesis III
- Beta-alanine biosynthesis I
- Beta-alanine biosynthesis II
- Beta-alanine biosynthesis III
- Beta-alanine betaine biosynthesis
- Arginine biosynthesis
- Arginine biosynthesis II (acetyl cycle)
- Arginine degradation
- Asparagine biosynthesis
- Asparagine biosynthesis III
- Aspartate biosynthesis I
- Canavanine biosynthesis
- Citrulline biosynthesis
- Cysteine biosynthesis I
- Glutamate biosynthesis I
- Glutamate biosynthesis IV
- Glutamate biosynthesis V
- Glutamine biosynthesis I
- Glycine biosynthesis I
- Histidine biosynthesis I
- Homocysteine biosynthesis
- Homomethionine biosynthesis
- Homoserine biosynthesis
- Isoleucine biosynthesis from threonine
- Leucine biosynthesis
- Lysine biosynthesis I
- Lysine biosynthesis II
- Lysine biosynthesis VI
- Methionine biosynthesis II
- Ornithine biosynthesis
- Phenylalanine biosynthesis I
- Tryptophan biosynthesis
- Proline biosynthesis I
- Proline biosynthesis V (from arginine)
- Threonine biosynthesis from homoserine
- Valine biosynthesis
- Chorismate biosynthesis
- Glycine betaine biosynthesis III

Participating genes (sub-pathways included) (213): ADCS, AGD2, ALD1, ALS1, ALS2, ARG1, ASA1, ASA2, ASB1, ASB2, BADH1, BADH2, CARA, CARB, DAHPS1, DAHPS2, DAPB1, DAPB2, DAPF, GAPC1, GAPC2, GAPC3, GLN1-1, GLN1-2, GLN1-3, GLN2, GLO1, GLO2, GLO3, GLO4, GLO5, GLU, HDH, LOC4329098, LOC4330657, LOC4348524, LOC_OS01G27750, LOC_OS02G10830, LOC_OS02G46220, LOC_OS02G47850, LOC_OS03G08530.1, LOC_OS03G45320.1, LOC_OS03G50510, LOC_OS04G31960.1, LOC_OS04G55780.1, LOC_OS06G04280, LOC_OS06G51450.1, LOC_OS10G25140.1, LOC_OS10G25950.1, LOC_OS10G37340.1, LOC_OS10G41580, LOC_OS11G19770, LOC_OS12G18900.1, LOC_OS12G34874.1, LOC_Os01g34450, LOC_Os01g46380, LOC_Os02g39570, LOC_Os02g44000, LOC_Os03g02570, LOC_Os03g12110, LOC_Os03g21080, LOC_Os03g24460, LOC_Os03g52690, LOC_Os03g63330, LOC_Os04g40310, LOC_Os04g48540, LOC_Os04g52710, LOC_Os05g03830, LOC_Os06g07860, LOC_Os06g07960, LOC_Os06g45930, LOC_Os07g27780, LOC_Os07g32774, LOC_Os08g33260, LOC_Os09g39260, LOC_Os10g35170, LOC_Os10g40200, LOC_Os11g14950, LOC_Os11g44860, LOC_Os12g16350, LOC_Os12g38630, LYSA, MFP, NANMT1, OAT, Os01g0102600, Os01g0159400, Os01g0160100, Os01g0276100, Os01g0276500, Os01g0636400, Os01g0681900, Os01g0693800, Os01g0752200, Os01g0760600, Os01g0764400, Os01g0807900, Os01g0871300, Os01g0927900, Os01g0948400, Os01g0978100, Os02g0125100, Os02g0131200, Os02g0171100, Os02g0180500, Os02g0236000, Os02g0266000, Os02g0302700, Os02g0551400, Os02g0593100, Os02g0595500, Os02g0655300, Os02g0690800, Os02g0704800, Os02g0706900, Os02g0709200, Os02g0797500, Os02g0831800, Os03g0106400, Os03g0118600, Os03g0126000, Os03g0134300, Os03g0136900, Os03g0254800, Os03g0279400, Os03g0286200, Os03g0291500, Os03g0305500, Os03g0431200, Os03g0617900, Os03g0738400, Os03g0760700, Os03g0797000, Os03g0797300, Os03g0797400, Os03g0797500, Os04g0136200, Os04g0254000, Os04g0269600, Os04g0406600, Os04g0540600, Os04g0550500, Os04g0559400, Os05g0429000, Os05g0469800, Os05g0536400, Os05g0549700, Os05g0555600, Os05g0558400, Os05g0573700, Os06g0265000, Os06g0338700, Os06g0548000, Os06g0632200, Os06g0666600, Os06g0698785, Os07g0108300, Os07g0182100, Os07g0191000, Os07g0300900, Os07g0485100, Os07g0572100, Os07g0694600, Os08g0135900, Os08g0191100, Os08g0342400, Os08g0441600, Os08g0484500, Os08g0553800, Os08g0559600, Os09g0255400, Os09g0294000, Os09g0338400, Os09g0440300, Os09g0539100, Os09g0565700, Os10g0422200, Os10g0523700, Os10g0550900, Os10g0564400, Os10g0577700, Os11g0128800, Os11g0142500, Os11g0552000, Os11g0605500, Os11g0644800, Os12g0125400, Os12g0138900, Os12g0235800, Os12g0578200, Os12g0607000, Os12g0623900, OsJ_21282, OsNAAT4, P5CS1, PAO1, PAO6, PAO7, PDC1, PDC2, PDC3, PYRB, RCS1, RCS3, SAT1, SAT2, SAT3, SAT4, SAT5, SK1, SK2, SK3, TAR2
Oryza sativa Indica Group genes: OsI_19895, OsI_26881